Reaction: glycine (MNXM29) + L-glutamine (MNXM37) = gly-L-gln (MNXM525979) + H2O (WATER)
Not balanced or not checked.

The same reaction in each source database:
- ModelSEED: H2O + gly-L-gln = Glycine + L-Glutamine

Names: aminopeptidase (gly-gln); AMPEPGQ

Source identifiers: ModelSEED rxn30246
MetaNetX MNXR179181
